Reaction catalysed:
- 17-(4-hydroxyphenyl)heptadecanoate + holo-[(phenol)carboxyphthiodiolenone synthase] + ATP = 17-(4-hydroxyphenyl)heptadecanoyl-[(phenol)carboxyphthiodiolenone synthase] + AMP + diphosphate
- 19-(4-hydroxyphenyl)nonadecanoate + holo-[(phenol)carboxyphthiodiolenone synthase] + ATP = 19-(4-hydroxyphenyl)nonadecanoyl-[(phenol)carboxyphthiodiolenone synthase] + AMP + diphosphate
Rhea reactions: 17-(4-hydroxyphenyl)heptadecanoate + holo-[(phenol)carboxyphthiodiolenone synthase] + ATP = 17-(4-hydroxyphenyl)heptadecanoyl-[(phenol)carboxyphthiodiolenone synthase] + AMP + diphosphate (RHEA:55720); 19-(4-hydroxyphenyl)nonadecanoate + holo-[(phenol)carboxyphthiodiolenone synthase] + ATP = 19-(4-hydroxyphenyl)nonadecanoyl-[(phenol)carboxyphthiodiolenone synthase] + AMP + diphosphate (RHEA:55728)
Pathways recorded on its proteins:
- Lipid metabolism; fatty acid biosynthesis (3)

Swiss-Prot proteins (3 in 3 organisms):
- Mycobacterium bovis (strain ATCC BAA-935 / AF2122/97): fadD29 (Q7TXK5)
- Mycobacterium marinum (strain ATCC BAA-535 / M): fadD29 (B2HIL4)
- Mycobacterium tuberculosis (strain ATCC 25618 / H37Rv): fadD29 (P95141)

This is EC 6.2.1.51, 4-hydroxyphenylalkanoate adenylyltransferase FadD29.
Other names: 4-hydroxyphenylalkanoate adenylase
Class: Ligases (EC 6.-.-.-) > Forming carbon-sulfur bonds (EC 6.2.-.-) > Acid--thiol ligases (EC 6.2.1.-)
Comments:
- The mycobacterial enzyme participates in the biosynthesis of phenolphthiocerols.
- Following the substrate's activation by adenylation, it is transferred to an acyl-carrier protein domain within the enzyme, from which it is transferred to the phenolphthiocerol/phthiocerol polyketide synthase.
- Formerly EC 2.7.7.94.
